A compound

[Properties]
* Formula: C6H13O11PS
* Exact mass: 323.9916
* Mol weight: 324.20

[Reactions]
* this compound <=> Glycerone phosphate + (2S)-3-Sulfolactaldehyde (R10760, EC 4.1.2.57)
* ATP + 6-Deoxy-6-sulfo-D-fructose <=> ADP + this compound (R10970, EC 2.7.1.184)

[Pathways]
* Sulfoquinovose metabolism (map00566)
* Metabolic pathways (map01100)

[Modules]
* Sulfoquinovose degradation, sulfoglycolytic Embden-Meyerhof pathway, beta-sulfoquinovose => (S)-DHPS (M01049)

This compound is 6-Deoxy-6-sulfo-D-fructose 1-phosphate.
KEGG compound C20831

[Cross-references]
* PubChem: 254741297
* PDB-CCD: RAH[PDBj]
